Pathway: glycerol degradation via glycerol kinase pathway
Organism: Staphylococcus aureus (strain USA300)

Class: Polyol metabolism

Sub-pathway: sn-glycerol 3-phosphate from glycerol
Step 1 of 1: Glycerol kinase, gene glpK (SAUSA300_1192), UniProt Q2FHD9, EC 2.7.1.30
  glycerol + ATP = sn-glycerol 3-phosphate + ADP + H(+) [RHEA:21644]
  Regulation: Activated by phosphorylation and inhibited by fructose 1,6-bisphosphate (FBP).
  Function: Key enzyme in the regulation of glycerol uptake and metabolism. Catalyzes the phosphorylation of glycerol to yield sn-glycerol 3-phosphate.
  Evidence for the pathway: by sequence model

Sub-pathway: glycerone phosphate from sn-glycerol 3-phosphate (aerobic route)
Step 1 of 1: Aerobic glycerol-3-phosphate dehydrogenase, gene glpD (SAUSA300_1193), UniProt Q2FHD8, EC 1.1.5.3
  a quinone + sn-glycerol 3-phosphate = dihydroxyacetone phosphate + a quinol [RHEA:18977]
  Cofactors: FAD
  Location: Cytoplasm
